Recon3D: Sphingolipid metabolism
Organism: Homo sapiens
133 reactions and 127 genes.

- Galactosyl glucosyl ceramide + UDPgalactose -> H+ + Trihexosyl ceramide (homo sapiens) + UDP in the cytosol. Lactosylceramide 4-alpha-galactosyltransferase, encoded by A4GALT.
- Glucocerebroside (homo sapiens) + UDPgalactose -> Galactosyl glucosyl ceramide + H+ + UDP in the golgi apparatus. UDP-GlcNAc:betaGal beta-1,3-N-acetylglucosaminyltransferase 3, Golgi apparatus, encoded by B3GNT3.
- Galactosyl glucosyl ceramide + UDPgalactose -> H+ + Trihexosyl ceramide (homo sapiens) + UDP in the golgi apparatus. Lactosylceramide 4-alpha-galactosyltransferase, encoded by A4GALT.
- Trihexosyl ceramide (homo sapiens) + UDP-N-acetyl-D-galactosamine -> Globoside (homo sapiens) + H+ + UDP in the golgi apparatus. Beta-1,3-galactosyltransferase 3, encoded by B3GALNT1 or B3GALNT1 or B3GALNT1 or B3GALNT1.
- Globoside (homo sapiens) + UDP-N-acetyl-D-galactosamine -> Alpha GalNAc globoside (homo sapiens) + H+ + UDP in the golgi apparatus. Globoside alpha-1,3-N-acetylgalactosaminyltransferase 1, encoded by GBGT1.
- Globoside (homo sapiens) + UDPgalactose -> Galactosylgloboside (homo sapiens) + H+ + UDP in the golgi apparatus. Beta-1,3-galactosyltransferase 5, encoded by B3GALT5 or B3GALT5 or B3GALT5 or B3GALT5 or B3GALT5.
- Galactosylgloboside (homo sapiens) + UDP-N-acetyl-D-glucosamine -> GlcNAc-Gal globoside (homo sapiens) + H+ + UDP in the golgi apparatus. UDP-GlcNAc:betaGal beta-1,3-N-acetylglucosaminyltransferase 3, Golgi apparatus, encoded by B3GNT3.
- GlcNAc-Gal globoside (homo sapiens) + UDPgalactose -> Gal-GlcNAc-Gal globoside (homo sapiens) + H+ + UDP in the golgi apparatus. UDP-GlcNAc:betaGal beta-1,3-N-acetylglucosaminyltransferase 3, Golgi apparatus, encoded by B3GNT3.
- Galactosylgloboside (homo sapiens) + GDP-L-fucose -> Fucosyl galactosylgloboside (homo sapiens) + GDP + H+ in the golgi apparatus. Galactoside 2-alpha-L-fucosyltransferase 1, encoded by FUT1.
- CMP-N-acetylneuraminate + Galactosylgloboside (homo sapiens) -> Sialyl galactosylgloboside (homo sapiens) + CMP + H+ in the golgi apparatus. Beta-galactoside alpha-2,3-sialyltransferase, Golgi apparatus, encoded by ST3GAL2.
- Sialyl galactosylgloboside (homo sapiens) + CMP-N-acetylneuraminate -> Sialyl (1,3) sialyl (2,6) galactosylgloboside (homo sapiens) + CMP + H+ in the golgi apparatus. Alpha-N-acetylgalactosaminide alpha-2,6-sialyltransferase 2, encoded by ST6GALNAC2.
- Sialyl galactosylgloboside (homo sapiens) + CMP-N-acetylneuraminate -> Sialyl (2,3) sialyl (2,6) galactosylgloboside (homo sapiens) + CMP + H+ in the golgi apparatus. Alpha-N-acetylgalactosaminide alpha-2,6-sialyltransferase 2, encoded by ST6GALNAC2.
- Sialyl galactosylgloboside (homo sapiens) + CMP-N-acetylneuraminate -> Disialyl galactosylgloboside (homo sapiens) + CMP + H+ in the golgi apparatus. Beta-galactoside alpha-2,3-sialyltransferase, encoded by ST8SIA1.
- N-Acetyl-D-galactosamine + Globoside (homo sapiens) -> Beta GalNAc globoside (homo sapiens) + H2O in the golgi apparatus. UDP-GlcNAc:betaGal beta-1,3-N-acetylglucosaminyltransferase 3, Golgi apparatus, encoded by B3GNT3.
- Trihexosyl ceramide (homo sapiens) + UDPgalactose -> Gal-Gal-Gal-Glc-Cer (homo sapiens) + H+ + UDP in the golgi apparatus. UDP-GlcNAc:betaGal beta-1,3-N-acetylglucosaminyltransferase 3, Golgi apparatus, encoded by B3GNT3.
- Gal-Gal-Gal-Glc-Cer (homo sapiens) + UDPgalactose -> Gal-Gal-Gal-Gal-Glc-Cer (homo sapiens) + H+ + UDP in the golgi apparatus. UDP-GlcNAc:betaGal beta-1,3-N-acetylglucosaminyltransferase 3, Golgi apparatus, encoded by B3GNT3.
- Gal-Gal-Gal-Gal-Glc-Cer (homo sapiens) + UDPgalactose -> Gal-Gal-Gal-Gal-Gal-Glc-Cer (homo sapiens) + H+ + UDP in the golgi apparatus. UDP-GlcNAc:betaGal beta-1,3-N-acetylglucosaminyltransferase 3, Golgi apparatus, encoded by B3GNT3.
- Galactosyl glucosyl ceramide + UDP-N-acetyl-D-galactosamine -> GA2 (homo sapiens) + H+ + UDP in the golgi apparatus. Beta-1,4 N-acetylgalactosaminyltransferase, encoded by B4GALNT1.
- CMP-N-acetylneuraminate + GA2 (homo sapiens) -> CMP + GM2alpha (homo sapiens) + H+ in the golgi apparatus. Alpha-N-acetylgalactosaminide alpha-2,6-sialyltransferase 2, encoded by ST6GALNAC2.
- GM2alpha (homo sapiens) + UDPgalactose -> GM1alpha (homo sapiens) + H+ + UDP in the golgi apparatus. UDP-GlcNAc:betaGal beta-1,3-N-acetylglucosaminyltransferase 3, Golgi apparatus, encoded by B3GNT3.
- CMP-N-acetylneuraminate + GM1alpha (homo sapiens) -> CMP + GD1beta (homo sapiens) + H+ in the golgi apparatus. Alpha-N-acetylgalactosaminide alpha-2,6-sialyltransferase 2, encoded by ST6GALNAC2.
- GA2 (homo sapiens) + UDPgalactose -> GA1 (homo sapiens) + H+ + UDP in the golgi apparatus. Beta-1,3-galactosyltransferase 4, encoded by B3GALT4.
- CMP-N-acetylneuraminate + GA1 (homo sapiens) -> CMP + GM1b (homo sapiens) + H+ in the golgi apparatus. CMP-N-acetylneuraminate-beta-galactosamide-alpha-2,3-sialyltransferase, Golgi apparatus, encoded by ST3GAL2.
- CMP-N-acetylneuraminate + GM1b (homo sapiens) -> CMP + GD1a (homo sapiens) + H+ in the golgi apparatus. Alpha-N-Acetylgalactosaminide Alpha-2, 6-Sialyltransferase 3, encoded by ST6GALNAC3 or ST6GALNAC6 or ST6GALNAC5.
- CMP-N-acetylneuraminate + GD1a (homo sapiens) -> CMP + GT1a (homo sapiens) + H+ in the golgi apparatus. Beta-galactoside alpha-2,3-sialyltransferase, encoded by ST8SIA5.
- CMP-N-acetylneuraminate + GD1a (homo sapiens) -> CMP + GT1aalpha (homo sapiens) + H+ in the golgi apparatus. Sialytransferase 7 ((alpha-N-acetylneuraminyl 2,3-betagalactosyl-1,3)-N-acetyl galactosaminide alpha-2,6-sialytransferase) F, encoded by ST6GALNAC2.
- CMP-N-acetylneuraminate + GT1aalpha (homo sapiens) -> CMP + GQ1balpha (homo sapiens) + H+ in the golgi apparatus. Alpha-N-acetylgalactosaminide alpha-2,6-sialyltransferase 2, encoded by ST6GALNAC2.
- CMP-N-acetylneuraminate + GM1b (homo sapiens) -> CMP + GD1c (homo sapiens) + H+ in the golgi apparatus. Beta-galactoside alpha-2,3-sialyltransferase, encoded by ST8SIA5.
- CMP-N-acetylneuraminate + Galactosyl glucosyl ceramide -> CMP + Ganglioside GM3 (homo sapiens) + H+ in the golgi apparatus. Lactosylceramide alpha-2,3-sialyltransferase, Golgi apparatus, encoded by ST3GAL5.
- Ganglioside GM3 (homo sapiens) + UDP-N-acetyl-D-galactosamine -> Ganglioside GM2 (homo sapiens) + H+ + UDP in the golgi apparatus. Beta-1,4 N-acetylgalactosaminyltransferase, encoded by B4GALNT1.
- Ganglioside GM2 (homo sapiens) + UDPgalactose -> Ganglioside GM1 (homo sapiens) + H+ + UDP in the golgi apparatus. Beta-1,3-galactosyltransferase 4, encoded by B3GALT4.
- CMP-N-acetylneuraminate + Ganglioside GM1 (homo sapiens) -> CMP + GD1a (homo sapiens) + H+ in the golgi apparatus. CMP-N-acetylneuraminate-beta-galactosamide-alpha-2,3-sialyltransferase, Golgi apparatus, encoded by ST3GAL2.
- CMP-N-acetylneuraminate + Ganglioside GM3 (homo sapiens) -> CMP + GD3 (homo sapiens) + H+ in the golgi apparatus. Beta-galactoside alpha-2,3-sialyltransferase, encoded by ST8SIA1.
- GD3 (homo sapiens) + UDP-N-acetyl-D-galactosamine -> GD2 (homo sapiens) + H+ + UDP in the golgi apparatus. Beta-1,4 N-acetylgalactosaminyltransferase, encoded by B4GALNT1.
- GD2 (homo sapiens) + UDPgalactose -> GD1b (homo sapiens) + H+ + UDP in the golgi apparatus. Beta-1,3-galactosyltransferase 4, encoded by B3GALT4.
- CMP-N-acetylneuraminate + GD1b (homo sapiens) -> CMP + GT1b (homo sapiens) + H+ in the golgi apparatus. CMP-N-acetylneuraminate-beta-galactosamide-alpha-2,3-sialyltransferase, Golgi apparatus, encoded by ST3GAL2.
- CMP-N-acetylneuraminate + GT1b (homo sapiens) -> CMP + GQ1balpha (homo sapiens) + H+ in the golgi apparatus. Sialytransferase 7 ((alpha-N-acetylneuraminyl 2,3-betagalactosyl-1,3)-N-acetyl galactosaminide alpha-2,6-sialytransferase) F, encoded by ST6GALNAC6.
- CMP-N-acetylneuraminate + GT1b (homo sapiens) -> CMP + GQ1b (homo sapiens) + H+ in the golgi apparatus. Beta-galactoside alpha-2,3-sialyltransferase, encoded by ST8SIA5.
- Acetyl-CoA + GD3 (homo sapiens) -> Coenzyme A + 9-O-Acetylated GD3 (homo sapiens) in the golgi apparatus. Ganglioside O-acetylation, encoded by SLC33A1.
- CMP-N-acetylneuraminate + GD3 (homo sapiens) -> CMP + GT3 (homo sapiens) + H+ in the golgi apparatus. Beta-galactoside alpha-2,3-sialyltransferase, encoded by ST8SIA5.
- GT3 (homo sapiens) + UDP-N-acetyl-D-galactosamine -> GT2 (homo sapiens) + H+ + UDP in the golgi apparatus. Beta-1,4 N-acetylgalactosaminyltransferase, encoded by B4GALNT1.
- GT2 (homo sapiens) + UDPgalactose -> GT1c (homo sapiens) + H+ + UDP in the golgi apparatus. Beta-1,3-galactosyltransferase 4, encoded by B3GALT4.
- CMP-N-acetylneuraminate + GT1c (homo sapiens) -> CMP + GQ1c (homo sapiens) + H+ in the golgi apparatus. Alpha-N-acetylgalactosaminide alpha-2,6-sialyltransferase 2, encoded by ST6GALNAC2.
- CMP-N-acetylneuraminate + GQ1c (homo sapiens) -> CMP + GP1c (homo sapiens) + H+ in the golgi apparatus. Alpha-N-acetylgalactosaminide alpha-2,6-sialyltransferase 2, encoded by ST6GALNAC2.
- CMP-N-acetylneuraminate + GQ1c (homo sapiens) -> CMP + GP1c alpha (homo sapiens) + H+ in the golgi apparatus. Beta-galactoside alpha-2,3-sialyltransferase, encoded by ST8SIA5.
- Acetyl-CoA + GT3 (homo sapiens) -> Coenzyme A + 9-O-Acetylated GT3 (homo sapiens) in the golgi apparatus. Ganglioside O-acetylation, encoded by SLC33A1.
- Digalactosylceramide + H2O -> D-Galactose + Galactocerebroside (homo sapiens) in the lysosome. Galactosidase, alpha, encoded by GLA.
- Galactocerebroside (homo sapiens) + H2O -> Ceramide (homo sapiens) + D-Galactose in the lysosome. Galactocerebrosidase, encoded by GALC.
- Ceramide (homo sapiens) + H2O -> Rtotal c + Sphingosine cytosol in the lysosome. N-acylsphingosine amidohydrolase, encoded by ASAH1 or ASAH1.
- Beta GalNAc globoside (homo sapiens) + H+ + UDP -> Globoside (homo sapiens) + UDP-N-acetyl-D-galactosamine in the lysosome. N-acetylgalactosaminidase, beta-, no gene assigned.
- H2O + Sphingosine 1-phosphate -> Phosphate + Sphingosine cytosol in the endoplasmic reticulum. Sphingoid base-phosphate phosphatase (sphinganine 1-phosphatase), endoplasmic reticulum (EC 3.1.3.4), encoded by SGPP1.
- H2O + Sphingosine 1-phosphate -> Ethanolamine phosphate + H+ + Hexadecanoate (n-C16:0) in the endoplasmic reticulum. Sphingosine-1-phosphate lyase, encoded by SGPL1.
- Ceramide (homo sapiens) + UDPglucose -> Glucocerebroside (homo sapiens) + H+ + UDP in the endoplasmic reticulum. Ceramide glucosyltransferase, encoded by UGCG.
- Glucocerebroside (homo sapiens) + UDPgalactose -> Galactosyl glucosyl ceramide + H+ + UDP in the endoplasmic reticulum. HMR 0765, encoded by GLT8D1 or B4GALT7 or PIGV or PIGB or POMGNT1 or B4GALT1 or UGGT2 or GALNTL5 or GALNT7 or B4GALT2 or A4GNT or B4GALT6 or PIGZ or GLT8D2 or B4GALT4 or GCNT7 or STT3A or UGGT1 or B4GALNT3 or PIGM or OGT or GBGT1 or B3GNT7 or B4GALT5 or B4GALT3 or B3GALT2 or B3GALNT2 or POGLUT1 or STT3B or B4GALNT2 or MGAT5B or B3GNT2 or B3GALT1 or FUT9 or POFUT3 or QTGAL or B3GNT4 or B3GNT5 or B3GNT8 or B3GNT3 or FUT7 or B4GALNT4 or B3GALT5 or B3GLCT or ALG1L1P or FUT4 or POFUT4 or B3GNT6 or GLT6D1 or MGAT4D or GCNT2P1 or B3GNT9 or ALG1L2.
- N-methylethanolaminium phosphate(1-) + S-Adenosyl-L-methionine <-> Phosphodimethylethanolamine + S-Adenosyl-L-homocysteine + 2 H+ in the cytosol. S-Adenosyl-L-methionine:methylethanolamine phosphate N-methyltransferase Glycerophospholipid metabolism EC:2.1.1.103, no gene assigned.
- Phosphodimethylethanolamine + S-Adenosyl-L-methionine <-> S-Adenosyl-L-homocysteine + Choline phosphate in the cytosol. S-Adenosyl-L-methionine:phosphodimethylethanolamine N-methyltransferase Glycerophospholipid metabolism EC:2.1.1.103, no gene assigned.
- H2O + Phytoceramide -> Rtotal c + Phytosphingosine in the golgi apparatus. Alkaline Ceramidase 3 (Acer3) Or Alkaline Ceramidase 2 (Acer2), encoded by ACER3 or ACER2.
- GA1 (homo sapiens) + H2O -> GA2 (homo sapiens) + D-Galactose in the lysosome. Beta-Galactosidase, Lysosomal, encoded by (CTSA and GLB1 and GALNS and NEU1 and PSAP) or (CTSA and GLB1 and GALNS and NEU1 and GM2A) or (CTSA and GLB1 and PSAP) or (CTSA and GLB1 and GM2A).
- GA2 (homo sapiens) + H2O -> N-Acetyl-D-galactosamine + Galactosyl glucosyl ceramide in the lysosome. Hexosaminidase A;Lysosomal Or Hexosaminidase B;Lysosomal, encoded by (HEXA and HEXB and GM2A) or (HEXB and GM2A).
- Galactosyl glucosyl ceramide + H2O -> D-Galactose + Glucocerebroside (homo sapiens) in the lysosome. Beta-galactosidase, encoded by (CTSA and GLB1 and GALNS and NEU1) or (CTSA and GLB1).
- Glucocerebroside (homo sapiens) + H2O -> Ceramide (homo sapiens) + D-Glucose in the lysosome. Glucosylceramidase, encoded by GBA1 or GBA1 or GBA1 or GBA1 or GBA1.
- GD1b (homo sapiens) + H2O -> D-Galactose + GD2 (homo sapiens) in the lysosome. Beta-Galactosidase, Lysosomal, encoded by GLB1.
- GD2 (homo sapiens) + H2O -> N-Acetyl-D-galactosamine + GD3 (homo sapiens) in the lysosome. Hexosaminidase A, Lysosomal, encoded by HEXA and HEXB.
- H2O + Trihexosyl ceramide (homo sapiens) -> D-Galactose + Galactosyl glucosyl ceramide in the lysosome. Alpha-Galactosidase, Lysosomal, encoded by GLA and PSAP.
- GD1a (homo sapiens) + H2O -> N-Acetylneuraminate + Ganglioside GM1 (homo sapiens) in the cytosol. Sialidase, Cytosol (Neu2), encoded by NEU2.
- Ganglioside GM1 (homo sapiens) + H2O -> N-Acetylneuraminate + GA1 (homo sapiens) in the cytosol. Sialidase, Cytosol (Neu2), encoded by NEU2.
- GT1b (homo sapiens) + H2O -> N-Acetylneuraminate + GD1b (homo sapiens) in the cytosol. Sialidase, Cytosol (Neu2), encoded by NEU2.
- GD1b (homo sapiens) + H2O -> N-Acetylneuraminate + Ganglioside GM1 (homo sapiens) in the cytosol. Sialidase, Cytosol (Neu2), encoded by NEU2.
- Ganglioside GM2 (homo sapiens) + H2O -> N-Acetylneuraminate + GA2 (homo sapiens) in the cytosol. Sialidase, Cytosol (Neu2), encoded by NEU2.
- GD1a (homo sapiens) + H2O -> N-Acetylneuraminate + Ganglioside GM1 (homo sapiens) in the extracellular space. Sialidase, Plasma Membrane (Neu3), encoded by NEU3.
- GD2 (homo sapiens) + H2O -> N-Acetylneuraminate + Ganglioside GM2 (homo sapiens) in the extracellular space. Sialidase, Plasma Membrane (Neu3), encoded by NEU3.
- Ganglioside GM2 (homo sapiens) + H2O -> N-Acetyl-D-galactosamine + Ganglioside GM3 (homo sapiens) in the extracellular space. Hexosaminidase A, Plasma Membrane, encoded by HEXA and HEXB and GM2A.
- CMP-N-acetylneuraminate + Ganglioside GM3 (homo sapiens) -> CMP + GD3 (homo sapiens) + H+ in the extracellular space. Alpha-N-Acetylneuraminate Alpha-2, 8-Sialyltransferase, encoded by ST8SIA4.
- GD3 (homo sapiens) + H2O -> N-Acetylneuraminate + Ganglioside GM3 (homo sapiens) in the extracellular space. Sialidase, Plasma Membrane (Neu3), encoded by NEU3.
- Ganglioside GM3 (homo sapiens) + H2O -> N-Acetylneuraminate + Galactosyl glucosyl ceramide in the extracellular space. Sialidase, Plasma Membrane (Neu3), encoded by NEU3.
- Galactosyl glucosyl ceramide + H2O -> D-Galactose + Glucocerebroside (homo sapiens) in the extracellular space. Beta-Galactosidase, Plasma Membrane, encoded by GLB1.
- Glucocerebroside (homo sapiens) + H2O -> Ceramide (homo sapiens) + D-Glucose in the extracellular space. Beta-Glucosidase, Plasma Membrane (Gba2), encoded by GBA2.
- Ceramide (homo sapiens) + Phosphatidylcholine (homo sapiens) -> Diacylglycerol (homo sapiens) + Sphingomyelin (homo sapiens) in the extracellular space. Sphingomyelin Synthase 2, encoded by SGMS2.
- Ceramide (homo sapiens) [extracellular space] <-> Ceramide (homo sapiens) [cytosol]. Ceramide Diffusion, no gene assigned.
- Ceramide (homo sapiens) + Phosphatidylcholine (homo sapiens) -> Diacylglycerol (homo sapiens) + Sphingomyelin (homo sapiens) in the cytosol. Sphingomyelin synthase (homo sapiens), encoded by SGMS1.
- H2O + Sphingomyelin (homo sapiens) -> Rtotal c + Sphingosylphosphorylcholine (homo sapiens) in the cytosol. Sphingomyelin deacylase, no gene assigned.
- H2O + Sphingosylphosphorylcholine (homo sapiens) -> Choline phosphate + H+ + Sphingosine cytosol in the cytosol. Sphingomyelinase, encoded by SMPD2.
- ATP + Sphingosine cytosol -> ADP + H+ + Sphingosine 1-phosphate in the cytosol. Sphingosine kinase (EC 2.7.1.91), encoded by SPHK2 or SPHK1.
- Sphingosine 1-phosphate -> Hexadecenal + Ethanolamine phosphate in the cytosol. Sphinganine-1-phosphate palmitaldehyde-lyase Sphingolipid metabolism EC:4.1.2.27, encoded by SGPL1.
- Hexadecenal + H+ + Nicotinamide adenine dinucleotide phosphate - reduced -> Hexadecanal + Nicotinamide adenine dinucleotide phosphate in the cytosol. Hexadecanal:NADP+ delta2-oxidoreductase EC:1.3.1.27, no gene assigned.
- H2O + Sphingosine 1-phosphate -> Phosphate + Sphingosine cytosol in the cytosol. Sphingosine 1-phosphate phosphatase (EC 3.1.3.4), encoded by PLPP1 or LPIN2 or LPIN1 or LPIN3 or PLPP2 or PLPP3.
- H2O + Sphingomyelin (homo sapiens) -> Choline phosphate + Ceramide (homo sapiens) + H+ in the cytosol. Sphingomyelin Phosphodiesterase, encoded by SMPD3 or SMPD2 or SMPD4 or SMPD1 or ENPP7.
- ATP + Ceramide (homo sapiens) -> ADP + Ceramide 1-phosphate + H+ in the cytosol. Ceramide kinase, encoded by CERK or CERK.
- Ceramide 1-phosphate + H2O -> Ceramide (homo sapiens) + Phosphate in the cytosol. Phosphatidate Phosphatase, encoded by PLPP1 or LPIN2 or PLPPR2 or PLPPR4 or PLPPR3 or LPIN3 or LPIN1 or PLPP2 or PLPP5 or PLPP3 or PLPP4.
- Coenzyme A + Ceramide (homo sapiens) + H+ -> Acyl Coenzyme A-Ld-Sm-Pool + Sphingosine cytosol in the cytosol. Sphingosine N-Acyltransferase, encoded by CERS4 or CERS5 or CERS2 or CERS3 or CERS6 or CERS1.
- Acyl Coenzyme A-Ld-Sm-Pool + Sphinganine -> Coenzyme A + Dihydroceramide (homo sapiens) + H+ in the cytosol. Sphingosine N-Acyltransferase, encoded by CERS4 or CERS5 or CERS2 or CERS3 or CERS6 or CERS1.
- Dihydroceramide (homo sapiens) + Flavin adenine dinucleotide oxidized -> Ceramide (homo sapiens) + Flavin adenine dinucleotide reduced in the cytosol. Dihydroceramide desaturase, encoded by DEGS1 or DEGS1 or DEGS2.
- Ceramide (homo sapiens) + UDPglucose -> Glucocerebroside (homo sapiens) + H+ + UDP in the cytosol. Ceramide Glucosyltransferase, encoded by UGCG.
- Glucocerebroside (homo sapiens) + H2O -> Ceramide (homo sapiens) + D-Glucose in the cytosol. Glucosylceramidase, encoded by GBA1 or GBA1 or GBA1 or GBA1 or GBA1.
- Dihydroceramide (homo sapiens) + H+ + Nicotinamide adenine dinucleotide phosphate - reduced + O2 -> H2O + Nicotinamide adenine dinucleotide phosphate + Phytoceramide in the cytosol. Sphingolipid C-4 Hydroxylase (Des2), encoded by DEGS2.
- Dihydroceramide (homo sapiens) + H2O + H+ <-> Fatty-Acid-Ld-Sm-Pool + Sphinganine in the cytosol. Ceramidase, encoded by ACER3 or ASAH1 or ACER1 or ACER2 or ASAH2.
- Rtotalcoa c + Sphinganine -> Coenzyme A + Dihydroceramide (homo sapiens) + H+ in the cytosol. Dihydrosphingosine N-acyltransferase, no gene assigned.
- Dihydroceramide (homo sapiens) + Nicotinamide adenine dinucleotide phosphate -> Ceramide (homo sapiens) + H+ + Nicotinamide adenine dinucleotide phosphate - reduced in the cytosol. Dihydroceramide desaturase, encoded by DEGS1 or DEGS1 or DEGS2.
- Dihydroceramide (homo sapiens) + H+ + Nicotinamide adenine dinucleotide - reduced + O2 -> Ceramide (homo sapiens) + 2 H2O + Nicotinamide adenine dinucleotide in the cytosol. RE2675C, no gene assigned.
- ATP + Sphinganine -> ADP + H+ + Sphinganine 1 phosphate in the cytosol. Sphingolipid long chain base kinase  sphinganine (EC 2.7.1.91), encoded by SPHK2 or SPHK1.
- H2O + Sphinganine 1 phosphate -> Phosphate + Sphinganine in the cytosol. Sphinganine 1-phosphate phosphatase (EC 3.1.3.4, 3.1.3.-), encoded by PLPP1 or SGPP1 or PLPP2 or PLPP3 or SGPP2.
- GD1a (homo sapiens) + H2O -> N-Acetylneuraminate + Ganglioside GM1 (homo sapiens) in the nucleus. Sialidase, Nucleus (Neu3 Or Neu1), encoded by NEU3 or NEU1.
- ATP + Sphinganine -> ADP + H+ + Sphinganine 1 phosphate in the nucleus. Sphingosine Kinase 2, encoded by SPHK2.
- H2O + Sphingosine 1-phosphate -> Phosphate + Sphingosine cytosol in the extracellular space. Phosphatidate Phosphatase, encoded by PLPP1.
- H2O + Sulfatide galactocerebroside (homo sapiens) -> Galactocerebroside (homo sapiens) + H+ + Sulfate in the lysosome. Arylsulfatase A, encoded by ARSA.
- Ceramide (homo sapiens) + H2O -> Rtotal c + Sphingosine cytosol in the endoplasmic reticulum. Alkaline Ceramidase 1 (Acer1) Or Alkaline Ceramidase 3 (Acer3), encoded by ACER1 or ACER3.
- Dihydroceramide (homo sapiens) + H2O -> Rtotal c + Sphinganine in the golgi apparatus. Alkaline Ceramidase 2 (Acer2) Or Alkaline Ceramidase 3 (Acer3), encoded by ACER2 or ACER3.
- H2O + Phytoceramide -> Rtotal c + Phytosphingosine in the endoplasmic reticulum. Alkaline Ceramidase 3 (Acer3), encoded by ACER3.
- Ganglioside GM1 (homo sapiens) + H2O -> D-Galactose + Ganglioside GM2 (homo sapiens) in the lysosome. Beta-Galactosidase, Lysosomal, encoded by (CTSA and GLB1 and GALNS and NEU1 and PSAP) or (CTSA and GLB1 and GALNS and NEU1 and GM2A) or (CTSA and GLB1 and PSAP) or (CTSA and GLB1 and GM2A).
- Ganglioside GM2 (homo sapiens) + H2O -> N-Acetyl-D-galactosamine + Ganglioside GM3 (homo sapiens) in the lysosome. Hexosaminidase A, Lysosomal, encoded by HEXA and HEXB and GM2A.
- Ganglioside GM3 (homo sapiens) + H2O -> N-Acetylneuraminate + Galactosyl glucosyl ceramide in the lysosome. Sialidase, Lysosomal (Neu1), encoded by GLB1 and NEU1 and CTSA and GALNS.
- GD1c (homo sapiens) + H2O -> N-Acetylneuraminate + GM1b (homo sapiens) in the extracellular space. Sialidase, Plasma Membrane (Neu3), no gene assigned.
- GM1b (homo sapiens) + H2O -> N-Acetylneuraminate + GA1 (homo sapiens) in the extracellular space. Sialidase, Plasma Membrane (Neu3), encoded by NEU3.
- GQ1b (homo sapiens) + H2O -> N-Acetylneuraminate + GT1b (homo sapiens) in the extracellular space. Sialidase, Plasma Membrane (Neu3), encoded by NEU3.
- GT1b (homo sapiens) + H2O -> N-Acetylneuraminate + GD1b (homo sapiens) in the extracellular space. Sialidase, Plasma Membrane (Neu3), encoded by NEU3.
- GD1b (homo sapiens) + H2O -> N-Acetylneuraminate + Ganglioside GM1 (homo sapiens) in the extracellular space. Sialidase, Plasma Membrane (Neu3), encoded by NEU3.
- ATP + Phytosphingosine -> ADP + H+ + Phytosphingosine-1-Phosphate in the cytosol. Sphingosine Kinase 1, encoded by SPHK1.
- Phytosphingosine-1-Phosphate -> Ethanolamine phosphate + 2-Hydroxyhexadecanal in the cytosol. Sphingosine-1-Phosphate Lyase 1 (Phytosphingosine-1-Phosphate, Cytosol), no gene assigned.
- ATP + Sphingosine cytosol -> ADP + H+ + Sphingosine 1-phosphate in the nucleus. Sphingosine Kinase 2, encoded by SPHK2.
- Galactocerebroside (homo sapiens) + 3'-Phosphoadenylyl sulfate -> H+ + Adenosine 3',5'-bisphosphate + Sulfatide galactocerebroside (homo sapiens) in the golgi apparatus. Galactosylceramide sulfotransferase, encoded by GAL3ST1.
- Digalactosylceramide + 3'-Phosphoadenylyl sulfate -> Digalactosylceramidesulfate + H+ + Adenosine 3',5'-bisphosphate in the golgi apparatus. Galactosylceramide sulfotransferase (EC 2.8.2.11), encoded by GAL3ST1.
- Acetyl-CoA + GD3 (homo sapiens) -> Coenzyme A + 9-O-Acetylated GD3 (homo sapiens) in the cytosol. Ganglioside O-acetylation, encoded by SLC33A1.
- Acetyl-CoA + GT3 (homo sapiens) -> Coenzyme A + 9-O-Acetylated GT3 (homo sapiens) in the cytosol. Ganglioside O-acetylation, encoded by SLC33A1.
- Alpha GalNAc globoside (homo sapiens) + H+ + UDP -> Globoside (homo sapiens) + UDP-N-acetyl-D-galactosamine in the lysosome. N-acetylgalactosaminidase, alpha-, encoded by NAGA.
- H2O + Sphinganine 1 phosphate -> Phosphate + Sphinganine in the endoplasmic reticulum. Sphingoid base phosphate phosphatase  sphinganine 1 phosphatase   endoplasmic reticulum (EC 3.1.3.4, 3.1.3.-), encoded by SGPP1.
- H+ + Palmitoyl-CoA (n-C16:0CoA) + L-Serine -> 3 Dehydrosphinganine + CO2 + Coenzyme A in the cytosol. Serine C palmitoyltransferase (EC 2.3.1.50), encoded by SPTLC1 and SPTLC2 and SPTLC3.
- 3 Dehydrosphinganine + H+ + Nicotinamide adenine dinucleotide phosphate - reduced -> Nicotinamide adenine dinucleotide phosphate + Sphinganine in the cytosol. 3 Dehydrosphinganine reductase (EC 1.1.1.102), encoded by KDSR.
- H2O + Sphingomyelin (homo sapiens) -> Choline phosphate + Ceramide (homo sapiens) + H+ in the lysosome. Sphingomyelin phosphodiesterase 3, neutral membrane (neutral sphingomyelinase II), encoded by SMPD3 or SMPD3 or SMPD1.
- CDPcholine + Ceramide (homo sapiens) -> CMP + H+ + Sphingomyelin (homo sapiens) in the endoplasmic reticulum. Ceramide Cholinephosphotransferase, no gene assigned.
- H2O + Sphingomyelin (homo sapiens) -> Choline phosphate + Ceramide (homo sapiens) + H+ in the golgi apparatus. Sphingomyelin phosphodiesterase 3, neutral membrane (neutral sphingomyelinase II), encoded by SMPD3 or SMPD3 or ENPP7 or SMPD4.
- Ceramide (homo sapiens) + Phosphatidylcholine (homo sapiens) -> Diacylglycerol (homo sapiens) + Sphingomyelin (homo sapiens) in the golgi apparatus. Sphingomyelin Synthase 1 Or Sphingomyelin Synthase 2, encoded by SGMS2 or SGMS1.
- Ceramide (homo sapiens) + Phosphatidylcholine (homo sapiens) -> Diacylglycerol (homo sapiens) + Sphingomyelin (homo sapiens) in the nucleus. Sphingomyelin Synthase, no gene assigned.
- H2O + Sphingomyelin (homo sapiens) -> Choline phosphate + Ceramide (homo sapiens) + H+ in the nucleus. Neutral Sphingomyelinase, encoded by SMPD3.